EC 4.2.99.20: 2-succinyl-6-hydroxy-2,4-cyclohexadiene-1-carboxylate synthase

Other names: 2-succinyl-6-hydroxy-2,4-cyclohexadiene-1-carboxylic acid synthase; 6-hydroxy-2-succinylcyclohexa-2,4-diene-1-carboxylate synthase; SHCHC synthase
Class: Lyases (EC 4.-.-.-) > Carbon-oxygen lyases (EC 4.2.-.-) > Other carbon-oxygen lyases (EC 4.2.99.-)
Reaction catalysed:
- 5-enolpyruvoyl-6-hydroxy-2-succinyl-cyclohex-3-ene-1-carboxylate = (1R,6R)-6-hydroxy-2-succinyl-cyclohexa-2,4-diene-1-carboxylate + pyruvate
Rhea reactions: 5-enolpyruvoyl-6-hydroxy-2-succinyl-cyclohex-3-ene-1-carboxylate = (1R,6R)-6-hydroxy-2-succinyl-cyclohexa-2,4-diene-1-carboxylate + pyruvate (RHEA:25597)
Comments:
- Involved in the biosynthesis of vitamin K2 (menaquinone).
- In most anaerobes and all Gram-positive aerobes, menaquinone is the sole electron transporter in the respiratory chain and is essential for their survival.
- It had previously been thought that the reactions carried out by this enzyme and EC 2.2.1.9 were carried out by a single enzyme but this has since been disproved.
- Formerly EC 2.5.1.64 and EC 4.2.99.n1.
Cofactors recorded on its proteins: Mg(2+) (1), Mn(2+) (1), thiamine diphosphate (1)
Pathways recorded on its proteins:
- Quinol/quinone metabolism; 1,4-dihydroxy-2-naphthoate biosynthesis; 1,4-dihydroxy-2-naphthoate from chorismate (63)
- Quinol/quinone metabolism; menaquinone biosynthesis (63)

Swiss-Prot proteins (64 in 64 organisms):
- Arabidopsis thaliana (Mouse-ear cress): PHYLLO (Q15KI9)
- Bacillus subtilis (strain 168): menH (P23974)
- Citrobacter koseri (strain ATCC BAA-895 / CDC 4225-83 / SGSC4696): menH (A8ADX0)
- Cronobacter sakazakii (strain ATCC BAA-894) (Enterobacter sakazakii): menH (A7MHU5)
- Enterobacter sp. (strain 638): menH (A4WCP8)
- Escherichia coli (strain 55989 / EAEC): menH (B7LAS9)
- Escherichia coli (strain ATCC 8739 / DSM 1576 / NBRC 3972 / NCIMB 8545 / WDCM 00012 / Crooks): menH (B1IXS3)
- Escherichia coli (strain K12 / DH10B): menH (B1X8X7)
- Escherichia coli (strain K12 / MC4100 / BW2952): menH (C4ZUA6)
- Escherichia coli (strain K12): menH (P37355)
- Escherichia coli (strain SE11): menH (B6I7K7)
- Escherichia coli (strain SMS-3-5 / SECEC): menH (B1LLL8)
- Escherichia coli (strain UTI89 / UPEC): menH (Q1R9F0)
- Escherichia coli O127:H6 (strain E2348/69 / EPEC): menH (B7UFS6)
- Escherichia coli O139:H28 (strain E24377A / ETEC): menH (A7ZP82)
- Escherichia coli O157:H7: menH (Q8XDX9)
- Escherichia coli O157:H7 (strain EC4115 / EHEC): menH (B5YXQ7)
- Escherichia coli O17:K52:H18 (strain UMN026 / ExPEC): menH (B7N5M9)
- Escherichia coli O1:K1 / APEC: menH (A1ADB5)
- Escherichia coli O45:K1 (strain S88 / ExPEC): menH (B7MG31)
- Escherichia coli O6:H1 (strain CFT073 / ATCC 700928 / UPEC): menH (Q8FFL2)
- Escherichia coli O6:K15:H31 (strain 536 / UPEC): menH (Q0TFH8)
- Escherichia coli O7:K1 (strain IAI39 / ExPEC): menH (B7NNU3)
- Escherichia coli O8 (strain IAI1): menH (B7M5U6)
- Escherichia coli O81 (strain ED1a): menH (B7MXU6)
- Escherichia coli O9:H4 (strain HS): menH (A8A2D1)
- Escherichia fergusonii (strain ATCC 35469 / DSM 13698 / CCUG 18766 / IAM 14443 / JCM 21226 / LMG 7866 / NBRC 102419 / NCTC 12128 / CDC 0568-73): menH (B7LM67)
- Haemophilus influenzae (strain ATCC 51907 / DSM 11121 / KW20 / Rd): menH (P44611)
- Klebsiella pneumoniae subsp. pneumoniae (strain ATCC 700721 / MGH 78578): menH (A6TBV7)
- Klebsiella variicola (strain 342) (Klebsiella pneumoniae): menH (B5XNX1)
- Pectobacterium atrosepticum (strain SCRI 1043 / ATCC BAA-672) (Erwinia carotovora subsp. atroseptica): menH (Q6D7W3)
- Photorhabdus laumondii subsp. laumondii (strain DSM 15139 / CIP 105565 / TT01) (Photorhabdus luminescens subsp. laumondii): menH (Q7N2K4)
- Salmonella agona (strain SL483): menH (B5EZI7)
- Salmonella arizonae (strain ATCC BAA-731 / CDC346-86 / RSK2980): menH (A9MJB7)
- Salmonella choleraesuis (strain SC-B67): menH (Q57M48)
- Salmonella dublin (strain CT_02021853): menH (B5FPE7)
- Salmonella enteritidis PT4 (strain P125109): menH (B5R2Y9)
- Salmonella gallinarum (strain 287/91 / NCTC 13346): menH (B5RCD3)
- Salmonella heidelberg (strain SL476): menH (B4TBH5)
- Salmonella newport (strain SL254): menH (B4SYY0)
- Salmonella paratyphi A (strain AKU_12601): menH (B5BCN7)
- Salmonella paratyphi A (strain ATCC 9150 / SARB42): menH (Q5PN75)
- Salmonella paratyphi B (strain ATCC BAA-1250 / SPB7): menH (A9N5A3)
- Salmonella paratyphi C (strain RKS4594): menH (C0Q060)
- Salmonella schwarzengrund (strain CVM19633): menH (B4TPJ1)
- Salmonella typhi: menH (Q8Z534)
- Salmonella typhimurium (strain LT2 / SGSC1412 / ATCC 700720): menH (Q8ZNE9)
- Serratia proteamaculans (strain 568): menH (A8GGZ0)
- Shigella boydii serotype 18 (strain CDC 3083-94 / BS512): menH (B2TW49)
- Shigella boydii serotype 4 (strain Sb227): menH (Q31YJ4)
- Shigella dysenteriae serotype 1 (strain Sd197): menH (Q32DS5)
- Shigella flexneri: menH (Q83QT4)
- Shigella flexneri serotype 5b (strain 8401): menH (Q0T2M0)
- Shigella sonnei (strain Ss046): menH (Q3YZU3)
- Yersinia enterocolitica serotype O:8 / biotype 1B (strain NCTC 13174 / 8081): menH (A1JKU0)
- Yersinia pestis: menH (Q7CJ75)
- Yersinia pestis (strain Pestoides F): menH (A4TM07)
- Yersinia pestis bv. Antiqua (strain Angola): menH (A9R6I9)
- Yersinia pestis bv. Antiqua (strain Antiqua): menH (Q1C6D8)
- Yersinia pestis bv. Antiqua (strain Nepal516): menH (Q1CHT0)
- Yersinia pseudotuberculosis serotype I (strain IP32953): menH (Q669C8)
- Yersinia pseudotuberculosis serotype IB (strain PB1/+): menH (B2K7Z2)
- Yersinia pseudotuberculosis serotype O:1b (strain IP 31758): menH (A7FGT3)
- Yersinia pseudotuberculosis serotype O:3 (strain YPIII): menH (B1JH89)
